superpathway of D-myo-inositol (1,4,5)-trisphosphate metabolism

Organisms with evidence: Homo sapiens, Saccharomyces cerevisiae
Source: MetaCyc

Reactions in order:
1. D-myo-inositol (1,4,5)-trisphosphate + ATP => H+ + D-myo-inositol (1,3,4,5)-tetrakisphosphate + ADP (EC 2.7.1.127; 2.7.1.127-RXN)
   enzyme: inositol-1,4,5-trisphosphate 3-kinase [Saccharomyces cerevisiae], encoded by IPK2 (YDR173C)
   enzyme: 1-D-myo-inositol-1,4,5-trisphosphate 3-kinase [Homo sapiens], encoded by ITPKB (P27987); activated by Ca2+
   enzyme: inositol 1,4,5-trisphosphate 3-kinase [Homo sapiens], encoded by ITPKC (Q96DU7); activated by Ca2+
   enzyme: inositol 1,4,5-trisphosphate 3-kinase [Homo sapiens], encoded by IPMK (Q8NFU5); located in nuclear lumen
   enzyme: 1-D-myo-inositol-trisphosphate 3-kinase [Homo sapiens], encoded by ITPKA (P23677); activated by Ca2+
   follows step 2
2. D-myo-inositol (1,3,4,5)-tetrakisphosphate + H2O => D-myo-inositol (1,4,5)-trisphosphate + phosphate (EC 3.1.3.62; 3.1.3.62-RXN)
   enzyme: inositol-1,3,4,5-tetrakisphosphate 3-phosphatase [Homo sapiens], encoded by PTEN (P60484)
   enzyme: inositol-1,3,4,5-tetrakisphosphate 3-phosphatase [Homo sapiens], encoded by MINPP1 (UNQ900/PRO1917); located in endoplasmic reticulum
3. H2O + D-myo-inositol (1,4,5)-trisphosphate => D-myo-inositol (1,4)-bisphosphate + phosphate (EC 3.1.3.56; 3.1.3.56-RXN)
   enzyme: Ins(1,4,5)P3 5-phosphatase [Arabidopsis thaliana], encoded by 5PTase13 (At1g05630); activated by Mg2+; located in nucleus
   enzyme: Ins(1,4,5)P3 5-phosphatase [Arabidopsis thaliana], encoded by 5PTase12 (At2g43900); activated by Mg2+
   enzyme: inositol-1,4,5-trisphosphate 5-phosphatase [Homo sapiens], encoded by INPP5B (P32019), SYNJ2 (O15056), SYNJ1 (O43426), INPP5J (Q15735)
   enzyme: inositol 1,4,5-trisphosphate 5-phosphatase [Homo sapiens], encoded by INPP5K (Q9BT40)
   enzyme: D-myo-inositol (1,4,5)-trisphosphate 5-phosphatase [Homo sapiens], encoded by OCRL (Q01968); located in Golgi vesicle
   enzyme: D-myo-inositol (1,4,5)-trisphosphate 5-phosphatase [Arabidopsis thaliana], encoded by IP5P1 (At1g34120)
   enzyme: inositol-(1,4,5)-trisphosphate 5-phosphatase [Homo sapiens], encoded by INPP5A (Q14642)
   enzyme: Ins(1,4,5)P3 5-phosphatase, gene not recorded (protein phosphatidylinositol/ inositol polyphosphate 5-phosphatase); activated by Mg2+
   enzyme: inositol 1,4,5-trisphosphate 5-phosphatase [Arabidopsis thaliana], encoded by 5PTase14
4. D-myo-inositol (1,4)-bisphosphate + H2O => phosphate + 1D-myo-inositol 4-monophosphate (EC 3.1.3.57; 3.1.3.57-RXN)
   enzyme: inositol 1,4-bisphosphate 1-phosphatase [Homo sapiens], encoded by INPP1 (P49441), INPP1 (Q6IBG4)
5. 1D-myo-inositol 4-monophosphate + H2O => myo-inositol + phosphate (EC 3.1.3.25; RXN-10952)
   enzyme: inositol-4-phosphate monophosphatase [Homo sapiens], encoded by IMPAD1 (Q9NX62)
   enzyme: myo-inositol-4-phosphate monophosphatase [Homo sapiens], encoded by IMPA1 (P29218); activated by Mg2+
   enzyme: myo-inositol-4-phosphate monophosphatase [Homo sapiens], encoded by IMPA2 (O14732)
6. D-myo-inositol (1,3,4,5)-tetrakisphosphate + H2O => D-myo-inositol (1,3,4)-trisphosphate + phosphate (EC 3.1.3.56; RXN-8730)
   enzyme: D-myo-inositol (1,3,4,5)-tetrakisphosphate 5-phosphatase [Arabidopsis thaliana], encoded by IP5P1 (At1g34120)
   enzyme: inositol-1,3,4,5tetrakisphosphate 5-phosphatase [Homo sapiens], encoded by INPP5J (Q15735)
   enzyme: inositol-1,3,4,5-tetrakisphosphate 5-phosphatase [Homo sapiens], encoded by INPP5B (P32019), INPPL1 (O15357), SYNJ1 (O43426), INPP5K (Q9BT40), SYNJ2 (O15056)
   enzyme: inositol-1,3,4,5-tetrakisphosphate 5-phosphatase [Homo sapiens], encoded by OCRL (Q01968); located in Golgi vesicle
   enzyme: inositol-1,3,4,5-tetrakisphosphate 5-phosphatase [Homo sapiens], encoded by INPP5D (Q92835); inhibited by 2,3-diphospho-D-glycerate, p-hydroxymercuribenzoate
   enzyme: inositol-1,3,4,5-tetrakisphosphate 5-phosphatase [Homo sapiens], encoded by INPP5A (Q14642); activated by Mg2+ (allosteric); inhibited by 2,3-diphospho-D-glycerate
   follows step 1

Genes (24): IPK2, ITPKB, ITPKC, IPMK, ITPKA, PTEN, MINPP1, 5PTase13, 5PTase12, INPP5B, INPP5K, OCRL, SYNJ2, IP5P1, SYNJ1, INPP5A, INPP5J, 5PTase14, INPP1, IMPAD1, IMPA1, IMPA2, INPPL1, INPP5D

Identifier: PWY-6358
Pathway class: Cyclitol Biosynthesis
Sub-pathways: D-myo-inositol (1,4,5)-trisphosphate degradation; D-myo-inositol (1,3,4)-trisphosphate biosynthesis
Linked pathways: D-myo-inositol (1,4,5)-trisphosphate -> D-myo-inositol (1,4,5)-trisphosphate biosynthesis; myo-inositol -> D-myo-inositol (1,4,5)-trisphosphate biosynthesis
Expected taxonomic range: Eukaryota
References: PMID 2550825, 7637787, 6285891, 3010126, 1659392, 18774718, 12119359, 2548474, 9838040, 9038348, 6095097, 9660883, 10383396

Summary:
D-myo-inositol (1,4,5)-trisphosphate is a secondary messenger molecule used in signal transduction and lipid signaling in eukaryotic cells. It mediates the biological response of a large number of hormones and neurotransmitters in target cells by regulating calcium release from intracellular stores. D-myo-inositol (1,4,5)-trisphosphate is synthesized by hydrolysis of phosphatidylinositol 4,5-bisphosphate (PIP2), a phospholipid that is located in the plasma membrane, by the action of phospholipase C, as described in D-myo-inositol (1,4,5)-trisphosphate biosynthesis.

Once formed, the levels of D-myo-inositol (1,4,5)-trisphosphate are tightly regulated by two mechanisms.

In the first mechanism the compound is dephosphorylated to D-myo-inositol (1,4)-bisphosphate [PMID 6285891, 6095097], initiating a pathway that recycles the inositol moiety to the plasma membrane as phosphatidylinositols.

In the second mechanism, it is phosphorylated by inositol 1,4,5-trisphosphate 3-kinase to D-myo-inositol (1,3,4,5)-tetrakisphosphate. This compound has been suggested to have roles in controlling calcium homeostasis, transferring calcium between intracellular stores, and/or regulating calcium entry across the plasma membrane [PMID 1659392]. It may also play a role in regulating cross-talk between the calcium and other signaling pathways. A D-myo-inositol (1,3,4,5)-tetrakisphosphate-binding protein has been identified that can stimulate the GTPase activity of the ras and rap small GTP binding proteins [PMID 7637787, 9038348].

D-myo-inositol (1,3,4,5)-tetrakisphosphate can be cleaved to D-myo-inositol (1,3,4)-trisphosphate [PMID 3010126], or it could be phosphorylated further to D-myo-inositol 1,3,4,5,6-pentakisphosphate and eventually I phytate [PMID 2550825, 2548474], as described in 1D-myo-inositol hexakisphosphate biosynthesis I (from Ins(1,4,5)P3).

D-myo-inositol (1,3,4)-trisphosphate links the degree and duration of receptor-dependent phospholipase C activation to the generation of D-myo-inositol (3,4,5,6)-tetrakisphosphate, a cellular signal that regulates the ionic conductance of Cl-channels [PMID 9660883, 10383396, 9838040].
